GMP biosynthesis in Yersinia pestis (strain Pestoides F)

Class: Purine metabolism

Sub-pathway: GMP from XMP (L-Gln route)
Step 1 of 1: GMP synthase [glutamine-hydrolyzing], gene guaA (YPDSF_2215), UniProt A4TMS8, EC 6.3.5.2
  XMP + L-glutamine + ATP + H2O = GMP + L-glutamate + AMP + diphosphate + 2 H(+) [RHEA:11680]
  Evidence for the pathway: by sequence model
